WFS1: pathway-derived functional interactions
Reactome functional interaction network. Organism: Homo sapiens.

- WFS1 acts on and is acted on by [activation, catalysis, same complex, shared input] FAM20C.
- WFS1 is acted on by [activation] FAM20A.